Cytochrome b (UniProt Q9TES6, BMDBP01493)

Organism: Bos taurus
Type: enzyme
General function: Energy production and conversion

Associated metabolites
Heme